NCMAP (Homo sapiens): relations recorded in Comparative Toxicogenomics Database

NCMAP is affected by N(alpha)-methyl-L-tryptophan [PMID 31054353]; Resveratrol [PMID 23557933]; atrazine [PMID 22378314]; benzo[a]pyrene [PMID 27901495]; genistein [PMID 19371625]; mifepristone [PMID 22414680]; paracetamol [PMID 22230336]; progesterone; tris(2-butoxyethyl) phosphate [PMID 29024780]; urethane [PMID 28818685]; zearalenone [PMID 19371625].